Caption: The kynurenine pathway of tryptophan degradation. This metabolic pathway is abnormal in HD patients and transgenic mouse models of HD. Toxic metabolites in this pathway generated by microglia may contribute to neurodegeneration in HD by causing excitotoxicity and/or generation of reactive oxygen species.
Paper: Disease-Modifying Pathways in Neurodegeneration. Steven Finkbeiner, et al. J Neurosci. 2006 Oct 11;26(41):10349-10357. PMC6674695, F2
Pathway figure: The kynurenine pathway of tryptophan degradation
